Relations of Homo sapiens phosphatidyl-L-serine in Recon X, through Pathway Commons
Pathway Commons derived these pairs by rule from the database's reactions. Any PMIDs belong to those reactions, and may not test the pair.

phosphatidyl-L-serine is produced from 1,2-diacyl-sn-glycero-3-phosphocholine(1+); L-serine [PMID 11182251]; phosphatidate(2-) [PMID 11182251]; phosphatidylethanolamine.
phosphatidyl-L-serine is used to produce 1,2-diacyl-sn-glycero-3-phosphocholine(1+); L-serine [PMID 11182251]; phosphatidate(2-) [PMID 11182251]; phosphatidylethanolamine [PMID 9370338, 15052331].
phosphatidyl-L-serine reacts with choline; ethanolaminium(1+).